phosphoribosylformylglycinamidine synthase subunit PurS
KEGG ortholog K23264
Symbol: purS
EC: 6.3.5.3

Reactions catalysed
  ATP + 5'-Phosphoribosyl-N-formylglycinamide + L-Glutamine + H2O <=> ADP + Orthophosphate + 2-(Formamido)-N1-(5'-phosphoribosyl)acetamidine + L-Glutamate (R04463)

Pathways
  Purine metabolism (map00230)
  Metabolic pathways (map01100)
  Biosynthesis of secondary metabolites (map01110)

Modules
  De novo purine biosynthesis, PRPP + glutamine => IMP (M00048)

Functional classification
  Enzymes > 6. Ligases > 6.3  Forming carbon-nitrogen bonds > 6.3.5  Carbon-nitrogen ligases with glutamine as amido-N-donor > 6.3.5.3  phosphoribosylformylglycinamidine synthase

Genes in model organisms
  Bacillus subtilis subsp. subtilis 168: purS
  Mycobacterium tuberculosis H37Rv: Rv0787A
  Synechocystis sp. PCC 6803: slr0519

Cross-references
  COG: COG1828
  GO: 0004642

References
  Hoskins AA et al. The formylglycinamide ribonucleotide amidotransferase complex from Bacillus subtilis: metabolite-mediated complex formation. Biochemistry 43:10314-27 (2004) doi:10.1021/bi049127h
